Haloperidol
Oryctolagus cuniculus, Comparative Toxicogenomics Database, MeSH D006220

Haloperidol results in increased activity of protein:
- MAOA (PMID 8160492)

Haloperidol results in decreased activity of protein:
- MAOB (PMID 8160492)

Effects on cell and tissue processes:
- Haloperidol inhibits the reaction [Dopamine results in increased vasodilation], in Cardiovascular System (PMID 2429081)
